Galactose/methyl galactoside import ATP-binding protein MglA (mglA, b2149, UniProt P0AAG8)

Organism: Escherichia coli K-12 MG1655
EC: 7.5.2.11
Location: Cell inner membrane; Peripheral membrane protein (Probable)
General function: Involved in nucleotide binding
Specific function: Part of the ABC transporter complex MglABC involved in galactose/methyl galactoside import. Responsible for energy coupling to the transport system (Probable)

Reactions:
ADP + Phosphate + 4 Hydrogen ion + Heme + Nickel(2+) + Iron chelate + Taurine + Molybdate + Magnesium + Fe3+ + Potassium + Polyamine + vitamin B12 + Sulfate + glycerol-3-phosphate + Phosphonate + D-Maltose <=> Adenosine triphosphate + 3 Hydrogen ion + Water (R00086; PMID 21988831)

Metabolites:
Adenosine triphosphate; ADP; D-Galactose; D-Glucose; Hydrogen ion; Inorganic phosphate; Phosphate; Water

Gene Ontology:
Component: cell part; membrane
Function: adenyl nucleotide binding; adenyl ribonucleotide binding; ATP binding; ATPase activity; binding; carbohydrate transmembrane transporter activity; carbohydrate-transporting ATPase activity; catalytic activity; hydrolase activity; hydrolase activity, acting on acid anhydrides; hydrolase activity, acting on acid anhydrides, in phosphorus-containing anhydrides; nucleoside binding; nucleoside-triphosphatase activity; nucleotide binding; purine nucleoside binding; pyrophosphatase activity; substrate-specific transmembrane transporter activity; transmembrane transporter activity; transporter activity
Process: carbohydrate transport; establishment of localization; transport

References:
PMID 9278503, PMID 4910389, PMID 6294056, PMID 16738553, PMID 1719366, PMID 6807987, PMID 3302609